Organism: Homo sapiens

Regulation collected from pathway and interaction resources:
BIRC6+RPS27A complex activates [this gene product] [SIGNOR; PMID 34199813]
BIRC6+UBA52 complex activates [this gene product] [SIGNOR; PMID 34199813]
BIRC6+UBB complex activates [this gene product] [SIGNOR; PMID 34199813]
BIRC6+UBC complex activates [this gene product] [SIGNOR; PMID 34199813]
RPS27A+UBE2A complex activates [this gene product] [SIGNOR; PMID 34199813]
RPS27A+UBE2B complex activates [this gene product] [SIGNOR; PMID 34199813]
RPS27A+UBE2C complex activates [this gene product] [SIGNOR; PMID 34199813]
RPS27A+UBE2D1 complex activates [this gene product] [SIGNOR; PMID 34199813]
RPS27A+UBE2D2 complex activates [this gene product] [SIGNOR; PMID 34199813]
RPS27A+UBE2D3 complex activates [this gene product] [SIGNOR; PMID 34199813]
RPS27A+UBE2D4 complex activates [this gene product] [SIGNOR; PMID 34199813]
RPS27A+UBE2E1 complex activates [this gene product] [SIGNOR; PMID 34199813]
RPS27A+UBE2E2 complex activates [this gene product] [SIGNOR; PMID 34199813]
RPS27A+UBE2E3 complex activates [this gene product] [SIGNOR; PMID 34199813]
RPS27A+UBE2G1 complex activates [this gene product] [SIGNOR; PMID 34199813]
RPS27A+UBE2G2 complex activates [this gene product] [SIGNOR; PMID 34199813]
RPS27A+UBE2H complex activates [this gene product] [SIGNOR; PMID 34199813]
RPS27A+UBE2I complex activates [this gene product] [SIGNOR; PMID 34199813]
RPS27A+UBE2J1 complex activates [this gene product] [SIGNOR; PMID 34199813]
RPS27A+UBE2J2 complex activates [this gene product] [SIGNOR; PMID 34199813]
RPS27A+UBE2K complex activates [this gene product] [SIGNOR; PMID 34199813]
RPS27A+UBE2L3 complex activates [this gene product] [SIGNOR; PMID 34199813]
RPS27A+UBE2L5 complex activates [this gene product] [SIGNOR; PMID 34199813]
RPS27A+UBE2L6 complex activates [this gene product] [SIGNOR; PMID 34199813]
RPS27A+UBE2M complex activates [this gene product] [SIGNOR; PMID 34199813]
RPS27A+UBE2N complex activates [this gene product] [SIGNOR; PMID 34199813]
RPS27A+UBE2NL complex activates [this gene product] [SIGNOR; PMID 34199813]
RPS27A+UBE2Q1 complex activates [this gene product] [SIGNOR; PMID 34199813]
RPS27A+UBE2Q2 complex activates [this gene product] [SIGNOR; PMID 34199813]
RPS27A+UBE2R2 complex activates [this gene product] [SIGNOR; PMID 34199813]
RPS27A+UBE2S complex activates [this gene product] [SIGNOR; PMID 34199813]
RPS27A+UBE2T complex activates [this gene product] [SIGNOR; PMID 34199813]
RPS27A+UBE2U complex activates [this gene product] [SIGNOR; PMID 34199813]
RPS27A+UBE2V1 complex activates [this gene product] [SIGNOR; PMID 34199813]
RPS27A+UBE2V2 complex activates [this gene product] [SIGNOR; PMID 34199813]
RPS27A+UBE2W complex activates [this gene product] [SIGNOR; PMID 34199813]
RPS27A+UBE2Z complex activates [this gene product] [SIGNOR; PMID 34199813]
UBA52+UBE2A complex activates [this gene product] [SIGNOR; PMID 34199813]
UBA52+UBE2B complex activates [this gene product] [SIGNOR; PMID 34199813]
UBA52+UBE2C complex activates [this gene product] [SIGNOR; PMID 34199813]
UBA52+UBE2D1 complex activates [this gene product] [SIGNOR; PMID 34199813]
UBA52+UBE2D2 complex activates [this gene product] [SIGNOR; PMID 34199813]
UBA52+UBE2D3 complex activates [this gene product] [SIGNOR; PMID 34199813]
UBA52+UBE2D4 complex activates [this gene product] [SIGNOR; PMID 34199813]
UBA52+UBE2E1 complex activates [this gene product] [SIGNOR; PMID 34199813]
UBA52+UBE2E2 complex activates [this gene product] [SIGNOR; PMID 34199813]
UBA52+UBE2E3 complex activates [this gene product] [SIGNOR; PMID 34199813]
UBA52+UBE2G1 complex activates [this gene product] [SIGNOR; PMID 34199813]
UBA52+UBE2G2 complex activates [this gene product] [SIGNOR; PMID 34199813]
UBA52+UBE2H complex activates [this gene product] [SIGNOR; PMID 34199813]
UBA52+UBE2I complex activates [this gene product] [SIGNOR; PMID 34199813]
UBA52+UBE2J1 complex activates [this gene product] [SIGNOR; PMID 34199813]
UBA52+UBE2J2 complex activates [this gene product] [SIGNOR; PMID 34199813]
UBA52+UBE2K complex activates [this gene product] [SIGNOR; PMID 34199813]
UBA52+UBE2L3 complex activates [this gene product] [SIGNOR; PMID 34199813]
UBA52+UBE2L5 complex activates [this gene product] [SIGNOR; PMID 34199813]
UBA52+UBE2L6 complex activates [this gene product] [SIGNOR; PMID 34199813]
UBA52+UBE2M complex activates [this gene product] [SIGNOR; PMID 34199813]
UBA52+UBE2N complex activates [this gene product] [SIGNOR; PMID 34199813]
UBA52+UBE2NL complex activates [this gene product] [SIGNOR; PMID 34199813]
UBA52+UBE2Q1 complex activates [this gene product] [SIGNOR; PMID 34199813]
UBA52+UBE2Q2 complex activates [this gene product] [SIGNOR; PMID 34199813]
UBA52+UBE2R2 complex activates [this gene product] [SIGNOR; PMID 34199813]
UBA52+UBE2S complex activates [this gene product] [SIGNOR; PMID 34199813]
UBA52+UBE2T complex activates [this gene product] [SIGNOR; PMID 34199813]
UBA52+UBE2U complex activates [this gene product] [SIGNOR; PMID 34199813]
UBA52+UBE2V1 complex activates [this gene product] [SIGNOR; PMID 34199813]
UBA52+UBE2V2 complex activates [this gene product] [SIGNOR; PMID 34199813]
UBA52+UBE2W complex activates [this gene product] [SIGNOR; PMID 34199813]
UBA52+UBE2Z complex activates [this gene product] [SIGNOR; PMID 34199813]
UBB+UBE2A complex activates [this gene product] [SIGNOR; PMID 34199813]
UBB+UBE2B complex activates [this gene product] [SIGNOR; PMID 34199813]
UBB+UBE2C complex activates [this gene product] [SIGNOR; PMID 34199813]
UBB+UBE2D1 complex activates [this gene product] [SIGNOR; PMID 34199813]
UBB+UBE2D2 complex activates [this gene product] [SIGNOR; PMID 34199813]
UBB+UBE2D3 complex activates [this gene product] [SIGNOR; PMID 34199813]
UBB+UBE2D4 complex activates [this gene product] [SIGNOR; PMID 34199813]
UBB+UBE2E1 complex activates [this gene product] [SIGNOR; PMID 34199813]
UBB+UBE2E2 complex activates [this gene product] [SIGNOR; PMID 34199813]
UBB+UBE2E3 complex activates [this gene product] [SIGNOR; PMID 34199813]
UBB+UBE2G1 complex activates [this gene product] [SIGNOR; PMID 34199813]
UBB+UBE2G2 complex activates [this gene product] [SIGNOR; PMID 34199813]
UBB+UBE2H complex activates [this gene product] [SIGNOR; PMID 34199813]
UBB+UBE2I complex activates [this gene product] [SIGNOR; PMID 34199813]
UBB+UBE2J1 complex activates [this gene product] [SIGNOR; PMID 34199813]
UBB+UBE2J2 complex activates [this gene product] [SIGNOR; PMID 34199813]
UBB+UBE2K complex activates [this gene product] [SIGNOR; PMID 34199813]
UBB+UBE2L3 complex activates [this gene product] [SIGNOR; PMID 34199813]
UBB+UBE2L5 complex activates [this gene product] [SIGNOR; PMID 34199813]
UBB+UBE2L6 complex activates [this gene product] [SIGNOR; PMID 34199813]
UBB+UBE2M complex activates [this gene product] [SIGNOR; PMID 34199813]
UBB+UBE2N complex activates [this gene product] [SIGNOR; PMID 34199813]
UBB+UBE2NL complex activates [this gene product] [SIGNOR; PMID 34199813]
UBB+UBE2Q1 complex activates [this gene product] [SIGNOR; PMID 34199813]
UBB+UBE2Q2 complex activates [this gene product] [SIGNOR; PMID 34199813]
UBB+UBE2R2 complex activates [this gene product] [SIGNOR; PMID 34199813]
UBB+UBE2S complex activates [this gene product] [SIGNOR; PMID 34199813]
UBB+UBE2T complex activates [this gene product] [SIGNOR; PMID 34199813]
UBB+UBE2U complex activates [this gene product] [SIGNOR; PMID 34199813]
UBB+UBE2V1 complex activates [this gene product] [SIGNOR; PMID 34199813]
UBB+UBE2V2 complex activates [this gene product] [SIGNOR; PMID 34199813]
UBB+UBE2W complex activates [this gene product] [SIGNOR; PMID 34199813]
UBB+UBE2Z complex activates [this gene product] [SIGNOR; PMID 34199813]
UBC+UBE2A complex activates [this gene product] [SIGNOR; PMID 34199813]
UBC+UBE2B complex activates [this gene product] [SIGNOR; PMID 34199813]
UBC+UBE2C complex activates [this gene product] [SIGNOR; PMID 34199813]
UBC+UBE2D1 complex activates [this gene product] [SIGNOR; PMID 34199813]
UBC+UBE2D2 complex activates [this gene product] [SIGNOR; PMID 34199813]
UBC+UBE2D3 complex activates [this gene product] [SIGNOR; PMID 34199813]
UBC+UBE2D4 complex activates [this gene product] [SIGNOR; PMID 34199813]
UBC+UBE2E1 complex activates [this gene product] [SIGNOR; PMID 34199813]
UBC+UBE2E2 complex activates [this gene product] [SIGNOR; PMID 34199813]
UBC+UBE2E3 complex activates [this gene product] [SIGNOR; PMID 34199813]
UBC+UBE2G1 complex activates [this gene product] [SIGNOR; PMID 34199813]
UBC+UBE2G2 complex activates [this gene product] [SIGNOR; PMID 34199813]
UBC+UBE2H complex activates [this gene product] [SIGNOR; PMID 34199813]
UBC+UBE2I complex activates [this gene product] [SIGNOR; PMID 34199813]
UBC+UBE2J1 complex activates [this gene product] [SIGNOR; PMID 34199813]
UBC+UBE2J2 complex activates [this gene product] [SIGNOR; PMID 34199813]
UBC+UBE2K complex activates [this gene product] [SIGNOR; PMID 34199813]
UBC+UBE2L3 complex activates [this gene product] [SIGNOR; PMID 34199813]
UBC+UBE2L5 complex activates [this gene product] [SIGNOR; PMID 34199813]
UBC+UBE2L6 complex activates [this gene product] [SIGNOR; PMID 34199813]
UBC+UBE2M complex activates [this gene product] [SIGNOR; PMID 34199813]
UBC+UBE2N complex activates [this gene product] [SIGNOR; PMID 34199813]
UBC+UBE2NL complex activates [this gene product] [SIGNOR; PMID 34199813]
UBC+UBE2Q1 complex activates [this gene product] [SIGNOR; PMID 34199813]
UBC+UBE2Q2 complex activates [this gene product] [SIGNOR; PMID 34199813]
UBC+UBE2R2 complex activates [this gene product] [SIGNOR; PMID 34199813]
UBC+UBE2S complex activates [this gene product] [SIGNOR; PMID 34199813]
UBC+UBE2T complex activates [this gene product] [SIGNOR; PMID 34199813]
UBC+UBE2U complex activates [this gene product] [SIGNOR; PMID 34199813]
UBC+UBE2V1 complex activates [this gene product] [SIGNOR; PMID 34199813]
UBC+UBE2V2 complex activates [this gene product] [SIGNOR; PMID 34199813]
UBC+UBE2W complex activates [this gene product] [SIGNOR; PMID 34199813]
UBC+UBE2Z complex activates [this gene product] [SIGNOR; PMID 34199813]

Target: RNF224
Identifier: P0DH78
Protein name: RING finger protein 224